Pathway figure: Effect of ALDH in liver fibrosis
Paper: Aldehyde Dehydrogenase, Liver Disease and Cancer. Wenjun Wang, et al. Int J Biol Sci. 2020;16(6):921-934. PMC7053332, F2
Automatic matches of the figure's words to Homo sapiens gene names (unchecked): IL6, MAPK14, MAPK11, MAPK13, MAPK12, MAPK3, MAPK8, MAPK1, MAPK9, MAPK10, FOS, FOSB, FOSL2, JUN, JUNB, FOSL1, JUND, ALDH1A1, ALDH2, ALDH1A3, ALDH9A1, ALDH5A1, ALDH3A1, ALDH3B1, ALDH3A2, ALDH7A1, ALDH1A2, FUT1

Caption: The effect of ALDH in liver fibrosis. Acetaldehyde can be taken up by HSCs in a paracrine fashion. Both acetaldehyde and 4-HNE can promote collagen I synthesis in HSCs through JNK/ERK/ AP-1 signaling. MAA adduct stimulate Kupffer cells to produce a higher level of IL-6, which in synergy with acetaldehyde or MAA, can enhance the expression of αSMA protein and promote HSC activation and proliferation via p38 MAPK and ERK1/2 activation. The PPARγ transcriptional activity is inhibited by acetaldehyde through rapid activation of PKCδ and the ERK1/2 pathway, contributing to activation of HSCs. Then activated HSCs are the main source of excessive ECM production. Abbreviations: ALDH, aldehyde dehydrogenase; AP-1, activating protein-1; ECM, extracellular matrix; HSCs, hepatic stellate cells; 4-HNE, 4-hydroxy-nonenal; IL, interleukin; JNK, c-Jun amino-terminal kinase; MAA, malondialdehyde-acetaldehyde; PPARγ, peroxisome proliferator-activated receptor gamma; αSMA, α-smooth muscle actin.
